AMP biosynthesis via de novo pathway in Gluconobacter oxydans (strain 621H) (Gluconobacter suboxydans)

Class: Purine metabolism

Sub-pathway: AMP from IMP
Step 1 of 2: Adenylosuccinate synthetase, gene purA (GOX1448), UniProt Q5FQZ9, EC 6.3.4.4
  IMP + L-aspartate + GTP = N(6)-(1,2-dicarboxyethyl)-AMP + GDP + phosphate + 2 H(+) [RHEA:15753]
  Cofactors: Mg(2+)
  Location: Cytoplasm
  Function: Plays an important role in the de novo pathway of purine nucleotide biosynthesis. Catalyzes the first committed step in the biosynthesis of AMP from IMP.
  Evidence for the pathway: by sequence model
